Biosynthesis of octacosamicin A in Amycolatopsis azurea DSM 43854

Organism: Amycolatopsis azurea DSM 43854 (NCBI taxon 1238180)
Biosynthetic class: PKS, Type I (ketide length 24)
Locus: NZ_ANMG01000009.1, positions 82437-151608
Annotation: completeness unknown, quality questionable, entry retired (Entry is spread over multiple contigs).

Compounds
- octacosamicin A: C31H52N4O9, 624.3734 Da; SMILES C(CC/C=C/C=C/C(=O)CCC/C=C/C=C/CCCCC(CC(CC(C(C(=O)NCC(=O)O)O)O)O)O)CCN(C(=N)N)O; structure evidence: NMR [doi:10.1002/cbic.202300590]; database ids npatlas:NPA020764

Enzyme order: oca17 -> oca14 -> oca16 => (2R)-Hydroxymalonyl-ACP (makes a precursor) [doi:10.1002/cbic.202300590]
Enzyme order: oca4 -> oca3 -> oca2 -> oca5 -> oca6 -> oca9 -> oca10 -> oca11 -> oca12 -> oca13 -> oca18 -> oca20 => "octacosamicin A" (C(CC/C=C/C=C/C(=O)CCC/C=C/C=C/CCCCC(CC(CC(C(C(=O)NCC(=O)O)O)O)O)O)CCN(C(=N)N)O) [doi:10.1002/cbic.202300590]

References: PMID 27694801, doi:10.1002/cbic.202300590